SAFB (scaffold attachment factor B)
Signalling relations curated in SPIKE. Organism: Homo sapiens.

Upstream: ATM regulates (effect not stated) SAFB by phosphorylation. Homolog of Mice gene Safb ID 224903 [Matsuoka 2007, PMID 17525332]
Interacts with: CYCS (IP) [PMID 16713569]; RB1CC1 (IP) [PMID 20562859]; SRPK1 (IP) [PMID 19674106]; ABHD16A (Y2H) [PMID 14667819, 17145710]; CHD3 (IP) [PMID 16169070]; HNRNPK (IP) [PMID 16713569]